Estrogen Signaling Pathway
Are Estrogen Receptor Genomic Aberrations Predictive of Hormone Therapy Response in Breast Cancer?. Sanaz Tabarestani, et al. Iran J Cancer Prev. 2016 Aug;9(4):e6565. PMC5056018, F1

Pathways of estrogen regulation of gene expression have been shown. In the classical estrogen signaling, estrogen (E) binds estrogen receptors (ERs), induces dimerization of the protein, and activates gene expression through binding to estrogen response elements (EREs) in the promoter of target genes, in complex with co-activators (CoAs) and histone acetyl transferases (HATs). Activation of signaling events downstream of receptor tyrosine kinases (RTKs) can also lead to ER phosphorylation (P) through Erk or Akt serine/threonine kinases and subsequent ligand-independent activation of ER. Estrogen signaling can also be mediated through non-genomic mechanisms by ER in the cytoplasm or membrane. Ligand binding leads to the formation of functional protein complexes that involve other signaling pathways, resulting in transcription factor (TF) activation. For instance, ligand binding leads to methylation (M) of ER, and subsequent formation of the ER-PI3K-Src-focal adhesion kinase (FAK) complex which activates Akt, and ultimately alters gene expression. GF: Growth factor; RE: Response element; VEGF: Vascular endothelial growth factor; IGFR1: Insulin-like growth factor receptor 1; TGFα: Transforming growth factor α.

Automatic matches of the figure's words to Homo sapiens gene names (unchecked): SRC, TF, MYC, TGFA
